RHEA:35003: L-fucose(in) = L-fucose(out)

Left side:
- L-fucose [L-fucopyranose] (inside): CHEBI:2181; formula C6H12O5, charge 0; SMILES C[C@@H]1OC(O)[C@@H](O)[C@H](O)[C@@H]1O
Right side:
- L-fucose [L-fucopyranose] (outside): CHEBI:2181; formula C6H12O5, charge 0; SMILES C[C@@H]1OC(O)[C@@H](O)[C@H](O)[C@@H]1O
Reaction SMILES (left to right): C[C@@H]1OC(O)[C@@H](O)[C@H](O)[C@@H]1O>>C[C@@H]1OC(O)[C@@H](O)[C@H](O)[C@@H]1O
Status: approved, transport across a membrane, chemically balanced.
